One subsystem of Koduru2022 - Lactobacillus plantarum JDM1 (BioModels MODEL2210190007), a genome-scale metabolic model of Lactiplantibacillus plantarum JDM1: 31 reactions and 15 genes.

- ATP + D-Fructose 1-phosphate → ADP + D-Fructose 1,6-bisphosphate + H+ in the cytosol. fructose-1-phosphate kinase (EC 2.7.1.56), encoded by COBRAProtein254 [JDM1_RS08745].
- H2O + Sucrose 6-phosphate → D-Fructose + D-Glucose 6-phosphate in the cytosol. beta-fructofuranosidase (EC 3.2.1.26), encoded by COBRAProtein880 [o].
- H2O + Trehalose → 2 D-Glucose in the cytosol. alpha,alpha-trehalase (EC 3.2.1.28), encoded by COBRAProtein713 [JDM1_RS14355].
- Maltose + Phosphate ⇌ beta-D-Glucose 1-phosphate + D-Glucose in the cytosol. maltose phosphorylase (EC 2.4.1.8), encoded by COBRAProtein880 [o] or COBRAProtein880 [o] or COBRAProtein880 [o] or COBRAProtein880 [o].
- Phosphate + Trehalose ⇌ D-Glucose + CPD-448 in the cytosol. alpha,alpha-Trehalose:orthophosphate beta-D-glucosyltransferase, encoded by COBRAProtein880 [o] or COBRAProtein880 [o] or COBRAProtein880 [o].
- Phosphate + alpha,alpha-Trehalose 6-phosphate ⇌ glc-D-6-P + CPD-448 in the cytosol. Trehalose-phosphatase (EC 3.1.3.12), encoded by COBRAProtein880 [o] or COBRAProtein880 [o] or COBRAProtein880 [o] or COBRAProtein880 [o].
- H2O + 3-B-D-glycosylglucose ⇌ 2 D-Glucose in the cytosol. RXN0-5395, encoded by COBRAProtein880 [o] or COBRAProtein880 [o].
- H2O + Stachyose → D-Galactose + 14 H+ + Raffinose in the cytosol. Stachyose galactohydrolase, encoded by COBRAProtein296 [JDM1_RS13960].
- H2O + Raffinose → D-Fructose + Melibiose in the cytosol. invertase, cytoplasmic (EC 3.2.1.26), encoded by COBRAProtein880 [o].
- cellulose + 3 H2O → 4 D-Glucose in the cytosol. 1,4-beta-D-Glucan glucohydrolase (EC 3.2.1.21), encoded by COBRAProtein880 [o] or COBRAProtein880 [o] or COBRAProtein880 [o] or COBRAProtein880 [o] or COBRAProtein880 [o] or COBRAProtein880 [o] or COBRAProtein880 [o] or COBRAProtein880 [o] or COBRAProtein880 [o] or COBRAProtein880 [o] or COBRAProtein880 [o].
- H2O + Starch → D-Glucose + Starch, structure 2 (1,6-{2[1,4-Glc], [1,4-Glc]}) in the cytosol. 1,4-alpha-D-Glucan glucanohydrolase (EC 3.2.1.1), encoded by COBRAProtein449 [JDM1_RS00795] or COBRAProtein450 [JDM1_RS00870] or COBRAProtein451 [JDM1_RS00885] or COBRAProtein452 [JDM1_RS12955] or COBRAProtein454 [JDM1_RS14565] or COBRAProtein455 [JDM1_RS14630] or COBRAProtein453 [JDM1_RS14180].
- H2O + Starch, structure 2 (1,6-{2[1,4-Glc], [1,4-Glc]}) → D-Glucose + Maltose in the cytosol. oligo-1,6-glucosidase (EC 3.2.1.10), encoded by COBRAProtein880 [o] or COBRAProtein880 [o] or COBRAProtein880 [o] or COBRAProtein880 [o] or COBRAProtein880 [o] or COBRAProtein880 [o] or COBRAProtein880 [o] or COBRAProtein880 [o] or COBRAProtein880 [o] or COBRAProtein880 [o].
- H2O + Maltose → 2 D-Glucose in the cytosol. alpha-glucosidase (EC 3.2.1.20), encoded by COBRAProtein449 [JDM1_RS00795] or COBRAProtein450 [JDM1_RS00870] or COBRAProtein451 [JDM1_RS00885] or COBRAProtein452 [JDM1_RS12955] or COBRAProtein454 [JDM1_RS14565] or COBRAProtein455 [JDM1_RS14630] or COBRAProtein453 [JDM1_RS14180].
- H2O + Maltose → 2 D-Glucose in the cytosol. exo alpha-glucosidase (EC 3.2.1.20), encoded by COBRAProtein452 [JDM1_RS12955].
- H2O + alpha,alpha-Trehalose 6-phosphate → D-Glucose 6-phosphate + D-Glucose in the cytosol. trehalose-6-phosphate hydrolase (EC 3.2.1.122, 3.2.1.93), encoded by COBRAProtein880 [o] or COBRAProtein880 [o] or COBRAProtein880 [o] or COBRAProtein880 [o] or COBRAProtein880 [o] or COBRAProtein880 [o] or COBRAProtein880 [o] or COBRAProtein880 [o] or COBRAProtein880 [o] or COBRAProtein880 [o].
- 14glun → H2O + glygn1 in the cytosol. 1 4 alpha glucan branching enzyme, encoded by COBRAProtein880 [o] or COBRAProtein880 [o] or COBRAProtein880 [o] or COBRAProtein880 [o] or COBRAProtein880 [o] or COBRAProtein880 [o] or COBRAProtein880 [o] or COBRAProtein880 [o] or COBRAProtein880 [o] or COBRAProtein880 [o] or COBRAProtein880 [o].
- Phosphate + glygn1 → D-Glucose 1-phosphate in the cytosol. glycogen phosphorylase (EC 2.4.1.1), encoded by COBRAProtein880 [o].
- ATP + D-Glucose 1-phosphate + H+ → ADPglucose + Diphosphate in the cytosol. glucose-1-phosphate adenylyltransferase (EC 2.7.7.27), encoded by COBRAProtein322 [JDM1_RS00095] and COBRAProtein323 [JDM1_RS00100].
- ADPglucose → ADP + Glycogen + H+ in the cytosol. glycogen synthase (ADPGlc) (EC 2.4.1.21), encoded by COBRAProtein321 [JDM1_RS00105] and COBRAProtein320 [JDM1_RS00090].
- glygn1 → glygn2 in the cytosol. 1,4-alpha-glucan branching enzyme (glygn1 -> glygn2), encoded by COBRAProtein880 [o] or COBRAProtein880 [o] or COBRAProtein880 [o] or COBRAProtein880 [o] or COBRAProtein880 [o] or COBRAProtein880 [o] or COBRAProtein880 [o] or COBRAProtein880 [o] or COBRAProtein880 [o] or COBRAProtein880 [o] or COBRAProtein880 [o].
- H2O + chtn → chtbs in the cytosol. N,N'-diacetylchitobiose synthase, encoded by COBRAProtein880 [o] or COBRAProtein880 [o].
- H2O + levan → D-Fructose + Sucrose in the cytosol. levan hydrolase, encoded by COBRAProtein880 [o] or COBRAProtein880 [o].
- H2O + Sucrose → D-Fructose + D-Glucose in the cytosol. Sucrose hydrolyzing enzyme (EC 2.4.1.10, 2.4.1.4, 2.4.1.9), encoded by COBRAProtein880 [o].
- Sucrose ⇌ CPD-230 in the cytosol. Sucrose glucosylmutase, encoded by COBRAProtein880 [o] or COBRAProtein880 [o] or COBRAProtein880 [o] or COBRAProtein880 [o] or COBRAProtein880 [o] or COBRAProtein880 [o] or COBRAProtein880 [o] or COBRAProtein880 [o] or COBRAProtein880 [o] or COBRAProtein880 [o].
- H2O + glygn4 → D-Glucose + glygn5 in the cytosol. O16G1lu, encoded by COBRAProtein880 [o] or COBRAProtein880 [o] or COBRAProtein880 [o] or COBRAProtein880 [o] or COBRAProtein880 [o] or COBRAProtein880 [o] or COBRAProtein880 [o] or COBRAProtein880 [o] or COBRAProtein880 [o] or COBRAProtein880 [o].
- H2O + strch1 → D-Glucose + Maltose in the cytosol. GLCNMLTHYD, encoded by COBRAProtein880 [o] or COBRAProtein880 [o].
- H2O + pullulan → panose in the cytosol. NEOPUL, encoded by COBRAProtein880 [o].
- H2O + cellobiose → 2 B-glc-D in the cytosol. CBGH, encoded by COBRAProtein880 [o] or COBRAProtein880 [o] or COBRAProtein880 [o] or COBRAProtein880 [o] or COBRAProtein880 [o] or COBRAProtein880 [o] or COBRAProtein880 [o] or COBRAProtein880 [o] or COBRAProtein880 [o] or COBRAProtein880 [o] or COBRAProtein880 [o].
- H2O + quercitrin → L-Rhamnose + quercetin in the cytosol. ARMNASE, encoded by COBRAProtein880 [o] or COBRAProtein880 [o].
- H2O + cyclodextrins → maltodextrins in the cytosol. cyclodextrinase, encoded by COBRAProtein880 [o] or COBRAProtein880 [o] or COBRAProtein880 [o] or COBRAProtein880 [o] or COBRAProtein880 [o] or COBRAProtein880 [o] or COBRAProtein880 [o] or COBRAProtein880 [o] or COBRAProtein880 [o] or COBRAProtein880 [o].
- H2O + maltodextrins → D-Glucose + Maltose in the cytosol. maltodextrinase, encoded by COBRAProtein880 [o] or COBRAProtein880 [o].

Subsystem: Starch and sucrose metabolism